Complex: B9 complex
Organism: Mus musculus
Source: CORUM 5.0

Subunits:
- Ahi1
- B9d2
- Cc2d2a
- Kctd10
- Mks1
- Tctn1
- Tctn2
- Tmem17
- Tmem231